Beta catenin degradation signaling (Canonical) ( Mammalian Wnt signaling pathway Diagram )
Source: INOH, through Pathway Commons. Organism: Homo sapiens.
The pairs below are inferred automatically from reactions and complexes. Any citations are for those, not for the pair itself. Where INOH names a whole class, such as kinases, every member is listed, tested or not.

Network:
Each of BTRC, CUL1, SKP1 changes the state of CTNNB1 [PMID 10072378, 10074433, 10228155, 15473860, 16849322, 18929646 and 1 more].
GSK3B changes the state of CTNNB1 [PMID 8666229, 9065402, 9233789, 9312064, 9482734, 9990852 and 126 more].
GSK3B controls phosphorylation of CTNNB1 [PMID 8666229, 9065402, 9233789, 9312064, 9482734, 9990852 and 117 more].
Found in complexes with one another: APC, AXIN1, CTNNB1, GSK3B [PMID 10906131, 11157977, 11818547, 14681455, 15972957, 16188939 and 5 more].
Found in complexes with one another: APC, AXIN2, CTNNB1, GSK3B [PMID 14681455, 23169527, 25200911].
Found in complexes with one another: BTRC, CUL1, SKP1 [PMID 9736735, 9990852, 10097128, 10230406, 10471509, 10644755 and 100 more].

Genes (8): APC, AXIN1, AXIN2, BTRC, CTNNB1, CUL1, GSK3B, SKP1